Type: protein
Organism: Homo sapiens

Targets:
1. [this protein] up-regulates the activity of EPOR by ubiquitination. PMID 12746455
2. [this protein] destabilizes PPP2CA by ubiquitination. PMID 25546391

Regulator: NOSIP
Identifier: Q9Y314
Protein name: Nitric oxide synthase-interacting protein